salicylate degradation I (MetaCyc pathway; reactions matched in BKMS-react)

- salicylate 1-monooxygenase (EC 1.14.13.1): salicylate + NADH + H+ + O2 = catechol + NAD+ + H2O + CO2
   note: natural substrates
   ids: KEGG R00818; MetaCyc SALICYLATE-1-MONOOXYGENASE-RXN; BRENDA BR36758
Gene names in square brackets are Swiss-Prot proteins with that EC number.